Pathway figure: Preliminary data from animal models suggest that the tumor-specific CD8+ T cells reside mostly in the primary tumor and the tumor-draining lymph nodes
Paper: Subverting the B7-H1/PD-1 Pathway in Advanced Melanoma and Kidney Cancer. Lauren C. Harshman, et al. Cancer J. ;20(4):272-280. PMC4894310, F1
Possible Homo sapiens genes, matched automatically to the figure's text: CD8B, CD8A, PDCD1

Caption: Preliminary data from animal models suggest that the tumor-specific CD8+ T cells reside mostly in the primary tumor and the tumor-draining lymph nodes. Adapted from www.mcnealisworks.com/illustrations/kidney with permission from artist Alexandra McNealis.
